EC 4.1.1.11: aspartate 1-decarboxylase

Other names: aspartate alpha-decarboxylase; L-aspartate 1-carboxy-lyase
Class: Lyases (EC 4.-.-.-) > Carbon-carbon lyases (EC 4.1.-.-) > Carboxy-lyases (EC 4.1.1.-)
Reaction catalysed:
- L-aspartate + H(+) = beta-alanine + CO2
Rhea reactions: L-aspartate + H(+) = beta-alanine + CO2 (RHEA:19497)
Cofactors recorded on its proteins: pyruvate (412), pyridoxal 5'-phosphate (40)
Pathways recorded on its proteins:
- Cofactor biosynthesis; (R)-pantothenate biosynthesis; beta-alanine from L-aspartate (413)
- Cofactor biosynthesis; coenzyme A biosynthesis (31)
- Cofactor biosynthesis; methanofuran biosynthesis (21)
- Organosulfur biosynthesis; taurine biosynthesis; hypotaurine from L-cysteine (3)
- Secondary metabolite biosynthesis (1)

Swiss-Prot proteins (452 in 445 organisms):
- Acaryochloris marina (strain MBIC 11017): panD (B0C321)
- Acetivibrio thermocellus (strain ATCC 27405 / DSM 1237 / JCM 9322 / NBRC 103400 / NCIMB 10682 / NRRL B-4536 / VPI 7372) (Clostridium thermocellum): panD (A3DDV5)
- Acidothermus cellulolyticus (strain ATCC 43068 / DSM 8971 / 11B): panD (A0LRC6)
- Acidovorax ebreus (strain TPSY) (Diaphorobacter sp. (strain TPSY)): panD (B9MEY1)
- Acidovorax sp. (strain JS42): panD (A1WBI2)
- Acinetobacter baumannii (strain AB0057): panD (B7I7B4)
- Acinetobacter baumannii (strain AB307-0294): panD (B7GYR1)
- Acinetobacter baumannii (strain ACICU): panD (B2HUM1)
- Acinetobacter baumannii (strain ATCC 17978 / DSM 105126 / CIP 53.77 / LMG 1025 / NCDC KC755 / 5377): panD (A3M2W9)
- Acinetobacter baumannii (strain AYE): panD (B0V8G1)
- Acinetobacter baumannii (strain SDF): panD (B0VTX3)
- Acinetobacter baylyi (strain ATCC 33305 / BD413 / ADP1): panD (Q6F8I6)
- Agathobacter rectalis (strain ATCC 33656 / DSM 3377 / JCM 17463 / KCTC 5835 / VPI 0990) (Eubacterium rectale): panD (C4ZG24)
- Agrobacterium fabrum (strain C58 / ATCC 33970) (Agrobacterium tumefaciens (strain C58)): panD (Q8U9Q9)
- Albidiferax ferrireducens (strain ATCC BAA-621 / DSM 15236 / T118) (Rhodoferax ferrireducens): panD (Q21U10)
- Alcanivorax borkumensis (strain ATCC 700651 / DSM 11573 / NCIMB 13689 / SK2): panD (Q0VSR5)
- Aliarcobacter butzleri (strain RM4018) (Arcobacter butzleri): panD (A8ERX9)
- Aliivibrio fischeri (strain ATCC 700601 / ES114) (Vibrio fischeri): panP (Q5E6F9)
- Alkalilimnicola ehrlichii (strain ATCC BAA-1101 / DSM 17681 / MLHE-1): panD (Q0AB67)
- Anaeromyxobacter dehalogenans (strain 2CP-C): panD (Q2IGV9)
- Anaeromyxobacter dehalogenans (strain ATCC BAA-258 / DSM 21875 / 2CP-1): panD (B8JAL2)
- Anaeromyxobacter sp. (strain Fw109-5): panD (A7H796)
- Anaeromyxobacter sp. (strain K): panD (B4UHC8)
- Anoxybacillus flavithermus (strain DSM 21510 / WK1): panD (B7GHT2)
- Aquifex aeolicus (strain VF5): panD (O66773)
- Archaeoglobus fulgidus (strain ATCC 49558 / DSM 4304 / JCM 9628 / NBRC 100126 / VC-16): mfnA (O28275)
- Arthrobacter sp. (strain FB24): panD (A0K1U2)
- Azotobacter vinelandii (strain DJ / ATCC BAA-1303): panD (C1DFK0)
- Bacillus anthracis: panD (Q81ST1)
- Bacillus anthracis (strain A0248): panD (C3P5R1)
- Bacillus anthracis (strain CDC 684 / NRRL 3495): panD (C3L8P8)
- Bacillus cereus (strain 03BB102): panD (C1EN38)
- Bacillus cereus (strain AH187): panD (B7HL55)
- Bacillus cereus (strain AH820): panD (B7JHQ8)
- Bacillus cereus (strain ATCC 10987 / NRS 248): panD (Q73AV2)
- Bacillus cereus (strain ATCC 14579 / DSM 31 / CCUG 7414 / JCM 2152 / NBRC 15305 / NCIMB 9373 / NCTC 2599 / NRRL B-3711): panD (Q81FN5)
- Bacillus cereus (strain B4264): panD (B7HHU5)
- Bacillus cereus (strain G9842): panD (B7IPB9)
- Bacillus cereus (strain Q1): panD (B9IVR3)
- Bacillus cereus (strain ZK / E33L): panD (Q63DJ1)
- Bacillus cytotoxicus (strain DSM 22905 / CIP 110041 / 391-98 / NVH 391-98): panD (A7GN78)
- Bacillus licheniformis (strain ATCC 14580 / DSM 13 / JCM 2505 / CCUG 7422 / NBRC 12200 / NCIMB 9375 / NCTC 10341 / NRRL NRS-1264 / Gibson 46): panD (Q65I58)
- Bacillus mycoides (strain KBAB4) (Bacillus weihenstephanensis): panD (A9VMF1)
- Bacillus pumilus (strain SAFR-032): panD (A8FEH5)
- Bacillus subtilis (strain 168): panD (P52999)
- Bacillus thuringiensis (strain Al Hakam): panD (A0RBZ4)
- Bacillus thuringiensis subsp. konkukian (strain 97-27): panD (Q6HL14)
- Bacillus velezensis (strain DSM 23117 / BGSC 10A6 / LMG 26770 / FZB42) (Bacillus amyloliquefaciens subsp. plantarum): panD (A7Z5Z2)
- Bacteroides fragilis (strain ATCC 25285 / DSM 2151 / CCUG 4856 / JCM 11019 / LMG 10263 / NCTC 9343 / Onslow / VPI 2553 / EN-2): panD (Q5LGS0)
- Bacteroides fragilis (strain YCH46): panD (Q64XM2)
- Bacteroides thetaiotaomicron (strain ATCC 29148 / DSM 2079 / JCM 5827 / CCUG 10774 / NCTC 10582 / VPI-5482 / E50): panD (Q89ZR7)
- Bdellovibrio bacteriovorus (strain ATCC 15356 / DSM 50701 / NCIMB 9529 / HD100): panD (Q6MHH9)
- Beijerinckia indica subsp. indica (strain ATCC 9039 / DSM 1715 / NCIMB 8712): panD (B2IEX5)
- Bordetella avium (strain 197N): panD (Q2KY48)
- Bordetella bronchiseptica (strain ATCC BAA-588 / NCTC 13252 / RB50) (Alcaligenes bronchisepticus): panD (Q7WHJ6)
- Bordetella parapertussis (strain 12822 / ATCC BAA-587 / NCTC 13253): panD (Q7W972)
- Bordetella pertussis (strain Tohama I / ATCC BAA-589 / NCTC 13251): panD (Q7VXF8)
- Bos taurus (Bovine): GADL1 (A6QM00)
- Bradyrhizobium diazoefficiens (strain JCM 10833 / BCRC 13528 / IAM 13628 / NBRC 14792 / USDA 110): panD (Q9AMS6)
- Burkholderia ambifaria (strain ATCC BAA-244 / DSM 16087 / CCUG 44356 / LMG 19182 / AMMD) (Burkholderia cepacia (strain AMMD)): panD (Q0BCS7)
- Burkholderia ambifaria (strain MC40-6): panD (B1YUU0)
- Burkholderia cenocepacia (strain ATCC BAA-245 / DSM 16553 / LMG 16656 / NCTC 13227 / J2315 / CF5610) (Burkholderia cepacia (strain J2315)): panD (B4E8E6)
- Burkholderia cenocepacia (strain HI2424): panD (A0K9L6)
- Burkholderia lata (strain ATCC 17760 / DSM 23089 / LMG 22485 / NCIMB 9086 / R18194 / 383): panD (Q39DU8)
- Burkholderia mallei (strain ATCC 23344): panD (Q62LE8)
- Burkholderia mallei (strain NCTC 10229): panD (A2SAE9)
- Burkholderia mallei (strain NCTC 10247): panD (A3MLN3)
- Burkholderia mallei (strain SAVP1): panD (A1V5W9)
- Burkholderia multivorans (strain ATCC 17616 / 249): panD (A9AHJ2)
- Burkholderia orbicola (strain AU 1054): panD (Q1BUH0)
- Burkholderia orbicola (strain MC0-3): panD (B1JWS9)
- Burkholderia pseudomallei (strain 1106a): panD (A3NSK7)
- Burkholderia pseudomallei (strain 1710b): panD (Q3JUY9)
- Burkholderia pseudomallei (strain 668): panD (A3N6X1)
- Burkholderia pseudomallei (strain K96243): panD (Q63W98)
- Burkholderia thailandensis (strain ATCC 700388 / DSM 13276 / CCUG 48851 / CIP 106301 / E264): panD (Q2T096)
- Burkholderia vietnamiensis (strain G4 / LMG 22486) (Burkholderia cepacia (strain R1808)): panD (A4JGX2)
- Caldicellulosiruptor bescii (strain ATCC BAA-1888 / DSM 6725 / KCTC 15123 / Z-1320) (Anaerocellum thermophilum): panD (B9ML76)
- Caldicellulosiruptor saccharolyticus (strain ATCC 43494 / DSM 8903 / Tp8T 6331): panD (A4XMZ2)
- Campylobacter concisus (strain 13826): panD (A7ZFX6)
- Campylobacter curvus (strain 525.92): panD (A7H0Y2)
- Campylobacter fetus subsp. fetus (strain 82-40): panD (A0RM41)
- Campylobacter hominis (strain ATCC BAA-381 / DSM 21671 / CCUG 45161 / LMG 19568 / NCTC 13146 / CH001A): panD (A7HZW6)
- Campylobacter jejuni (strain RM1221): panD (Q5HWH5)
- Campylobacter jejuni subsp. doylei (strain ATCC BAA-1458 / RM4099 / 269.97): panD (A7H576)
- Campylobacter jejuni subsp. jejuni serotype O:2 (strain ATCC 700819 / NCTC 11168): panD (Q9PIK3)
- Campylobacter jejuni subsp. jejuni serotype O:23/36 (strain 81-176): panD (Q29W39)
- Campylobacter jejuni subsp. jejuni serotype O:6 (strain 81116 / NCTC 11828): panD (A8FK85)
- Carboxydothermus hydrogenoformans (strain ATCC BAA-161 / DSM 6008 / Z-2901): panD (Q3A9L2)
- Caulobacter sp. (strain K31): panD (B0T725)
- Caulobacter vibrioides (strain ATCC 19089 / CIP 103742 / CB 15) (Caulobacter crescentus): panD (Q9A602)
- Caulobacter vibrioides (strain NA1000 / CB15N) (Caulobacter crescentus): panD (B8GYS2)
- Cellvibrio japonicus (strain Ueda107) (Pseudomonas fluorescens subsp. cellulosa): panD (B3PCR4)
- Chlorobaculum parvum (strain DSM 263 / NCIMB 8327) (Chlorobium vibrioforme subsp. thiosulfatophilum): panD (B3QQH1)
- Chlorobaculum tepidum (strain ATCC 49652 / DSM 12025 / NBRC 103806 / TLS) (Chlorobium tepidum): panD (Q8KFS0)
- Chlorobium chlorochromatii (strain CaD3): panD (Q3AQL9)
- Chlorobium limicola (strain DSM 245 / NBRC 103803 / 6330): panD (B3EFC1)
- Chlorobium luteolum (strain DSM 273 / BCRC 81028 / 2530) (Pelodictyon luteolum): panD (Q3B208)
- Chlorobium phaeobacteroides (strain BS1): panD (B3ELP8)
- Chlorobium phaeobacteroides (strain DSM 266 / SMG 266 / 2430): panD (A1BDG1)
- Chlorobium phaeovibrioides (strain DSM 265 / 1930) (Prosthecochloris vibrioformis (strain DSM 265)): panD (A4SGF2)
- Chloroherpeton thalassium (strain ATCC 35110 / GB-78): panD (B3QTQ3)
- Christiangramia forsetii (strain DSM 17595 / CGMCC 1.15422 / KT0803) (Gramella forsetii): panD (A0M786)
- Chromobacterium violaceum (strain ATCC 12472 / DSM 30191 / JCM 1249 / CCUG 213 / NBRC 12614 / NCIMB 9131 / NCTC 9757 / MK): panD (Q7NXI9)
- Chromohalobacter israelensis (strain ATCC BAA-138 / DSM 3043 / CIP 106854 / NCIMB 13768 / 1H11) (Chromohalobacter salexigens): panD (Q1QSZ7)
- Citrifermentans bemidjiense (strain ATCC BAA-1014 / DSM 16622 / JCM 12645 / Bem) (Geobacter bemidjiensis): panD (B5E844)
- Citrobacter koseri (strain ATCC BAA-895 / CDC 4225-83 / SGSC4696): panD (A8ALF1)
- Clavibacter michiganensis subsp. michiganensis (strain NCPPB 382): panD (A5CNC0)
- Clostridium acetobutylicum (strain ATCC 824 / DSM 792 / JCM 1419 / IAM 19013 / LMG 5710 / NBRC 13948 / NRRL B-527 / VKM B-1787 / 2291 / W): panD (P58285)
- Clostridium beijerinckii (strain ATCC 51743 / NCIMB 8052) (Clostridium acetobutylicum): panD (A6LWN4)
- Clostridium botulinum (strain 657 / Type Ba4): panD (C3L033)
- Clostridium botulinum (strain ATCC 19397 / Type A): panD (A7FR58)
- Clostridium botulinum (strain Alaska E43 / Type E3): panD (B2V1M0)
- Clostridium botulinum (strain Langeland / NCTC 10281 / Type F): panD (A7GAI4)
- Clostridium botulinum (strain Loch Maree / Type A3): panD (B1KUY5)
- Clostridium botulinum (strain Okra / Type B1): panD (B1IEL4)
- Clostridium kluyveri (strain ATCC 8527 / DSM 555 / NBRC 12016 / NCIMB 10680 / K1): panD (A5N8N4)
- Clostridium kluyveri (strain NBRC 12016): panD (B9E234)
- Clostridium novyi (strain NT): panD (A0PXQ5)
- Coprothermobacter proteolyticus (strain ATCC 35245 / DSM 5265 / OCM 4 / BT): panD (B5Y862)
- Corynebacterium efficiens (strain DSM 44549 / YS-314 / AJ 12310 / JCM 11189 / NBRC 100395): panD (Q8FU86)
- Corynebacterium glutamicum (strain ATCC 13032 / DSM 20300 / JCM 1318 / BCRC 11384 / CCUG 27702 / LMG 3730 / NBRC 12168 / NCIMB 10025 / NRRL B-2784 / 534): panD (Q9X4N0)
- Corynebacterium glutamicum (strain R): panD (A4QAD0)
- Corynebacterium jeikeium (strain K411): panD (Q4JXL3)
- Corynebacterium urealyticum (strain ATCC 43042 / DSM 7109): panD (B1VHK2)
- Coxiella burnetii (strain RSA 493 / Nine Mile phase I): panD (Q83EA4)
- Crocosphaera subtropica (strain ATCC 51142 / BH68) (Cyanothece sp. (strain ATCC 51142)): panD (B1WSW1)
- Cronobacter sakazakii (strain ATCC BAA-894) (Enterobacter sakazakii): panD (A7MGP8)
- Cupriavidus necator (strain ATCC 17699 / DSM 428 / KCTC 22496 / NCIMB 10442 / H16 / Stanier 337) (Ralstonia eutropha): panD (Q9ZHI5)
- Cupriavidus taiwanensis (strain DSM 17343 / BCRC 17206 / CCUG 44338 / CIP 107171 / LMG 19424 / R1) (Ralstonia taiwanensis (strain LMG 19424)): panD (B3R6Q3)
- Cytophaga hutchinsonii (strain ATCC 33406 / DSM 1761 / CIP 103989 / NBRC 15051 / NCIMB 9469 / D465): panD (Q11NE7)
- Dechloromonas aromatica (strain RCB): panD (Q47B64)
- Dehalococcoides mccartyi (strain ATCC BAA-2266 / KCTC 15142 / 195) (Dehalococcoides ethenogenes (strain 195)): panD (Q3Z8B5)
- Dehalococcoides mccartyi (strain CBDB1): panD (Q3ZXG1)
- Deinococcus deserti (strain DSM 17065 / CIP 109153 / LMG 22923 / VCD115): panD (C1D1G6)
- Deinococcus geothermalis (strain DSM 11300 / CIP 105573 / AG-3a): panD (Q1IYG7)
- Deinococcus radiodurans (strain ATCC 13939 / DSM 20539 / JCM 16871 / CCUG 27074 / LMG 4051 / NBRC 15346 / NCIMB 9279 / VKM B-1422 / R1): panD (Q9RWF1)
- Delftia acidovorans (strain DSM 14801 / SPH-1): panD (A9BV13)
- Desulfitobacterium hafniense (strain DSM 10664 / DCB-2): panD (B8FZE1)
- Desulfitobacterium hafniense (strain Y51): panD (Q251P1)
- Desulforudis audaxviator (strain MP104C): panD (B1I1N9)
- Desulfotalea psychrophila (strain LSv54 / DSM 12343): panD (Q6ALV4)
- Desulfovibrio desulfuricans (strain ATCC 27774 / DSM 6949 / MB): panD (B8IZG2)
- Edwardsiella ictaluri (strain 93-146): panD (C5B9K4)
- Enterobacter sp. (strain 638): panD (A4W6N6)
- Enterococcus faecalis (strain ATCC 700802 / V583): panD (Q833S7)
- Erwinia tasmaniensis (strain DSM 17950 / CFBP 7177 / CIP 109463 / NCPPB 4357 / Et1/99): panD (B2VD17)
- Escherichia coli (strain 55989 / EAEC): panD (B7LGJ3)
- Escherichia coli (strain ATCC 8739 / DSM 1576 / NBRC 3972 / NCIMB 8545 / WDCM 00012 / Crooks): panD (B1IQK9)
- Escherichia coli (strain ATCC 9637 / CCM 2024 / DSM 1116 / LMG 11080 / NBRC 13500 / NCIMB 8666 / NRRL B-766 / W): panD (P0C7I4)
- Escherichia coli (strain K12 / DH10B): panD (B1XCA6)
- Escherichia coli (strain K12 / MC4100 / BW2952): panD (C4ZRM4)
- Escherichia coli (strain K12): panD (P0A790)
- Escherichia coli (strain SE11): panD (B6HZA6)
- Escherichia coli (strain SMS-3-5 / SECEC): panD (B1LGT2)
- Escherichia coli (strain UTI89 / UPEC): panD (Q1RG60)
- Escherichia coli O127:H6 (strain E2348/69 / EPEC): panD (B7UIH9)
- Escherichia coli O139:H28 (strain E24377A / ETEC): panD (A7ZHM0)
- Escherichia coli O157:H7: panD (P0A792)
- Escherichia coli O157:H7 (strain EC4115 / EHEC): panD (B5YZG7)
- Escherichia coli O17:K52:H18 (strain UMN026 / ExPEC): panD (B7N801)
- Escherichia coli O1:K1 / APEC: panD (A1A7H7)
- Escherichia coli O45:K1 (strain S88 / ExPEC): panD (B7MBB4)
- Escherichia coli O6:H1 (strain CFT073 / ATCC 700928 / UPEC): panD (P0A791)
- Escherichia coli O6:K15:H31 (strain 536 / UPEC): panD (Q0TLK2)
- Escherichia coli O7:K1 (strain IAI39 / ExPEC): panD (B7NI91)
- Escherichia coli O8 (strain IAI1): panD (B7M172)
- Escherichia coli O81 (strain ED1a): panD (B7MNZ3)
- Escherichia coli O9:H4 (strain HS): panD (A7ZW80)
- Escherichia fergusonii (strain ATCC 35469 / DSM 13698 / CCUG 18766 / IAM 14443 / JCM 21226 / LMG 7866 / NBRC 102419 / NCTC 12128 / CDC 0568-73): panD (B7LW38)
- Exiguobacterium artemiae (strain DSM 17290 / CCUG 55495 / CIP 109462 / JCM 13490 / 255-15) (Exiguobacterium sibiricum): panD (B1YHQ7)
- Exiguobacterium sp. (strain ATCC BAA-1283 / AT1b): panD (C4L6Q2)
- Fervidobacterium nodosum (strain ATCC 35602 / DSM 5306 / Rt17-B1): panD (A7HLE9)
- Flavobacterium psychrophilum (strain ATCC 49511 / DSM 21280 / CIP 103535 / JIP02/86): panD (A6GVV2)
- Francisella tularensis subsp. holarctica (strain LVS): panD (Q2A4C8)
- Francisella tularensis subsp. holarctica (strain OSU18): panD (Q0BMQ7)
- Francisella tularensis subsp. novicida (strain ATCC 15482 / CCUG 33449 / U112): panD (A0Q7L4)
- Francisella tularensis subsp. tularensis (strain FSC 198): panD (Q14GK9)
- Francisella tularensis subsp. tularensis (strain SCHU S4 / Schu 4): panD (Q5NF56)
- Francisella tularensis subsp. tularensis (strain WY96-3418): panD (A4IWW4)
- Frankia alni (strain DSM 45986 / CECT 9034 / ACN14a): panD (Q0RB93)
- Frankia casuarinae (strain DSM 45818 / CECT 9043 / HFP020203 / CcI3): panD1 (Q2JE00), panD2 (Q2J4S0)
- Geobacillus kaustophilus (strain HTA426): panD (Q5KXX4)
- Geobacillus sp. (strain WCH70): panD (C5D3B1)
- Geobacillus thermodenitrificans (strain NG80-2): panD (A4IQ59)
- Geobacter sp. (strain M21): panD (C6E3N6)
- Geotalea uraniireducens (strain Rf4) (Geobacter uraniireducens): panD (A5G3A2)
- Gloeobacter violaceus (strain ATCC 29082 / PCC 7421): panD1 (Q7NCY1), panD2 (Q7NDK7)
- Gloeothece citriformis (strain PCC 7424) (Cyanothece sp. (strain PCC 7424)): panD (B7K6Z1)
- Halalkalibacterium halodurans (strain ATCC BAA-125 / DSM 18197 / FERM 7344 / JCM 9153 / C-125) (Bacillus halodurans): panD (Q9KC85)
- Haloarcula marismortui (strain ATCC 43049 / DSM 3752 / JCM 8966 / VKM B-1809) (Halobacterium marismortui): mfnA (Q5V1B4)
- Halobacterium salinarum (strain ATCC 29341 / DSM 671 / R1): mfnA (B0R349)
- Halobacterium salinarum (strain ATCC 700922 / JCM 11081 / NRC-1) (Halobacterium halobium): mfnA (Q9HSA3)
- Haloquadratum walsbyi (strain DSM 16790 / HBSQ001): panD (Q18HQ3)
- Halorhodospira halophila (strain DSM 244 / SL1) (Ectothiorhodospira halophila (strain DSM 244 / SL1)): panD (A1WUU3)
- Helicobacter acinonychis (strain Sheeba): panD (Q17ZL6)
- Helicobacter hepaticus (strain ATCC 51449 / 3B1): panD (Q7VJB2)
- Helicobacter pylori (strain ATCC 700392 / 26695) (Campylobacter pylori): panD (P56065)
- Helicobacter pylori (strain HPAG1): panD (Q1CVC3)
- Helicobacter pylori (strain J99 / ATCC 700824) (Campylobacter pylori J99): panD (Q9ZN30)
- Helicobacter pylori (strain P12): panD (B6JPC9)
- Helicobacter pylori (strain Shi470): panD (B2UW36)
- Heliobacterium modesticaldum (strain ATCC 51547 / Ice1): panD (B0TBP6)
- Herminiimonas arsenicoxydans: panD (A4G215)
- Herpetosiphon aurantiacus (strain ATCC 23779 / DSM 785 / 114-95): panD (A9AUB8)
- Homo sapiens (Human): CSAD (Q9Y600), GADL1 (Q6ZQY3)
- Hydrogenobaculum sp. (strain Y04AAS1): panD (B4U8K0)
- Hydrogenovibrio crunogenus (strain DSM 25203 / XCL-2) (Thiomicrospira crunogena): panD (Q31FF9)
- Hyphomonas neptunium (strain ATCC 15444): panD (Q0C2E7)
- Kocuria rhizophila (strain ATCC 9341 / DSM 348 / NBRC 103217 / DC2201): panD (B2GGA2)
- Kosmotoga olearia (strain ATCC BAA-1733 / DSM 21960 / TBF 19.5.1): panD (C5CEQ3)
- Lactiplantibacillus plantarum (strain ATCC BAA-793 / NCIMB 8826 / WCFS1) (Lactobacillus plantarum): panD (Q88Z02)
- Laribacter hongkongensis (strain HLHK9): panD (C1D7F0)
- Legionella pneumophila (strain Lens): panD (Q5WSM2)
- Legionella pneumophila (strain Paris): panD (Q5X0V0)
- Legionella pneumophila subsp. pneumophila (strain Philadelphia 1 / ATCC 33152 / DSM 7513): panD (Q5ZRF3)
- Leptospira biflexa serovar Patoc (strain Patoc 1 / ATCC 23582 / Paris): panD (B0STF1)
- Leptospira biflexa serovar Patoc (strain Patoc 1 / Ames): panD (B0SBX0)
- Leptospira borgpetersenii serovar Hardjo-bovis (strain JB197): panD (Q04TD7)
- Leptospira borgpetersenii serovar Hardjo-bovis (strain L550): panD (Q052G3)
- Leptospira interrogans serogroup Icterohaemorrhagiae serovar Lai (strain 56601): panD (Q8CVE9)
- Leptospira interrogans serogroup Icterohaemorrhagiae serovar copenhageni (strain Fiocruz L1-130): panD (Q72QN9)
- Leptothrix cholodnii (strain ATCC 51168 / LMG 8142 / SP-6) (Leptothrix discophora (strain SP-6)): panD (B1Y852)
- Listeria innocua serovar 6a (strain ATCC BAA-680 / CLIP 11262): panD (Q92AA8)
- Listeria monocytogenes serotype 4a (strain HCC23): panD (B8DC26)
- Listeria monocytogenes serotype 4b (strain CLIP80459): panD (C1KWK0)
- Listeria monocytogenes serotype 4b (strain F2365): panD (Q71YB5)
- Listeria monocytogenes serovar 1/2a (strain ATCC BAA-679 / EGD-e): panD (Q8Y603)
- Listeria welshimeri serovar 6b (strain ATCC 35897 / DSM 20650 / CCUG 15529 / CIP 8149 / NCTC 11857 / SLCC 5334 / V8): panD (A0AK05)
- Maricaulis maris (strain MCS10) (Caulobacter maris): panD (Q0AMS2)
- Marinomonas sp. (strain MWYL1): panD (A6VUR3)
- Mesorhizobium japonicum (strain LMG 29417 / CECT 9101 / MAFF 303099) (Mesorhizobium loti (strain MAFF 303099)): panD1 (Q9EYU1), panD2 (Q982G0)
- Metarhizium robertsii (strain ARSEF 23 / ATCC MYA-3075) (Metarhizium anisopliae (strain ARSEF 23)): dtxS4 (E9FCP7)
- Methanobrevibacter smithii (strain ATCC 35061 / DSM 861 / OCM 144 / PS): mfnA (A5ULW4)
- Methanocaldococcus jannaschii (strain ATCC 43067 / DSM 2661 / JAL-1 / JCM 10045 / NBRC 100440) (Methanococcus jannaschii): mfnA (Q60358)
- Methanocella arvoryzae (strain DSM 22066 / NBRC 105507 / MRE50): mfnA (Q0W498)
- Methanococcoides burtonii (strain DSM 6242 / NBRC 107633 / OCM 468 / ACE-M): mfnA (Q12VA2)
- Methanococcus aeolicus (strain ATCC BAA-1280 / DSM 17508 / OCM 812 / Nankai-3): mfnA (A6UVR4)
- Methanococcus maripaludis (strain C5 / ATCC BAA-1333): mfnA (A4G060)
- Methanococcus maripaludis (strain C7 / ATCC BAA-1331): mfnA (A6VIC0)
- Methanococcus maripaludis (strain DSM 14266 / JCM 13030 / NBRC 101832 / S2 / LL): mfnA (Q6M0Y7)
- Methanococcus vannielii (strain ATCC 35089 / DSM 1224 / JCM 13029 / OCM 148 / SB): mfnA (A6URB4)
- Methanocorpusculum labreanum (strain ATCC 43576 / DSM 4855 / Z): mfnA (A2STQ3)
- Methanoculleus marisnigri (strain ATCC 35101 / DSM 1498 / JR1): mfnA (A3CWM4)
- Methanopyrus kandleri (strain AV19 / DSM 6324 / JCM 9639 / NBRC 100938): mfnA (Q8TV92)
- Methanoregula boonei (strain DSM 21154 / JCM 14090 / 6A8): mfnA (A7IAB9)
- Methanosarcina acetivorans (strain ATCC 35395 / DSM 2834 / JCM 12185 / C2A): mfnA (Q8TUQ9)
- Methanosarcina barkeri (strain Fusaro / DSM 804): mfnA (Q46DU3)
- Methanosarcina mazei (strain ATCC BAA-159 / DSM 3647 / Goe1 / Go1 / JCM 11833 / OCM 88) (Methanosarcina frisia): mfnA (Q8PXA5)
- Methanosphaera stadtmanae (strain ATCC 43021 / DSM 3091 / JCM 11832 / MCB-3): mfnA (Q2NHY7)
- Methanosphaerula palustris (strain ATCC BAA-1556 / DSM 19958 / E1-9c): mfnA (B8GDM7)
- Methanospirillum hungatei JF-1 (strain ATCC 27890 / DSM 864 / NBRC 100397 / JF-1): mfnA (Q2FSD2)
- Methanothermobacter thermautotrophicus (strain ATCC 29096 / DSM 1053 / JCM 10044 / NBRC 100330 / Delta H) (Methanobacterium thermoautotrophicum): mfnA (O27188)
- Methanothrix thermoacetophila (strain DSM 6194 / JCM 14653 / NBRC 101360 / PT) (Methanosaeta thermophila): mfnA (A0B9M9)
- Methylibium petroleiphilum (strain ATCC BAA-1232 / LMG 22953 / PM1): panD (A2SLT3)
- Methylobacillus flagellatus (strain ATCC 51484 / DSM 6875 / VKM B-1610 / KT): panD (Q1H3S3)
- Methylobacterium nodulans (strain LMG 21967 / CNCM I-2342 / ORS 2060): panD (B8IQG9)
- Methylocella silvestris (strain DSM 15510 / CIP 108128 / LMG 27833 / NCIMB 13906 / BL2): panD (B8ELJ7)
- Methylococcus capsulatus (strain ATCC 33009 / NCIMB 11132 / Bath): panD (Q605G8)
- Micrococcus luteus (strain ATCC 4698 / DSM 20030 / JCM 1464 / CCM 169 / CCUG 5858 / IAM 1056 / NBRC 3333 / NCIMB 9278 / NCTC 2665 / VKM Ac-2230) (Micrococcus lysodeikticus): panD (C5C713)
- Microcystis aeruginosa (strain NIES-843 / IAM M-2473): panD (B0JNW2)
- Moorella thermoacetica (strain ATCC 39073 / JCM 9320): panD (Q2RM59)
- Mus musculus (Mouse): Csad (Q9DBE0), Gadl1 (Q80WP8)
- Mycobacterium avium (strain 104): panD (A0QA94)
- Mycobacterium bovis (strain ATCC BAA-935 / AF2122/97): panD (P65661)
- Mycobacterium bovis (strain BCG / Pasteur 1173P2): panD (A1KPT6)
- Mycobacterium bovis (strain BCG / Tokyo 172 / ATCC 35737 / TMC 1019): panD (C1AI59)
- Mycobacterium leprae (strain Br4923): panD (B8ZU50)
- Mycobacterium leprae (strain TN): panD (Q9CD57)
- Mycobacterium sp. (strain JLS): panD (A3Q6Y4)
- Mycobacterium sp. (strain KMS): panD (A1UMH9)
- Mycobacterium sp. (strain MCS): panD (Q1B2L9)
- Mycobacterium tuberculosis (strain ATCC 25177 / H37Ra): panD (A5U8S6)
- Mycobacterium tuberculosis (strain ATCC 25618 / H37Rv): panD (P9WIL3)
- Mycobacterium tuberculosis (strain CDC 1551 / Oshkosh): panD (P9WIL2)
- Mycobacterium ulcerans (strain Agy99): panD (A0PV49)
- Mycolicibacterium gilvum (strain PYR-GCK) (Mycobacterium gilvum (strain PYR-GCK)): panD (A4T5N4)
- Mycolicibacterium paratuberculosis (strain ATCC BAA-968 / K-10) (Mycobacterium paratuberculosis): panD (Q743Y4)
- Mycolicibacterium smegmatis (strain ATCC 700084 / mc(2)155) (Mycobacterium smegmatis): panD (A0QNF3)
- Mycolicibacterium vanbaalenii (strain DSM 7251 / JCM 13017 / BCRC 16820 / KCTC 9966 / NRRL B-24157 / PYR-1) (Mycobacterium vanbaalenii): panD (A1TG34)
- Myxococcus xanthus (strain DK1622): panD (Q1CXC6)
- Natronomonas pharaonis (strain ATCC 35678 / DSM 2160 / CIP 103997 / JCM 8858 / NBRC 14720 / NCIMB 2260 / Gabara) (Halobacterium pharaonis): mfnA (Q3IT46)
- Nautilia profundicola (strain ATCC BAA-1463 / DSM 18972 / AmH): panD (B9L6T1)
- Neisseria gonorrhoeae (strain ATCC 700825 / FA 1090): panD (Q5F8Y9)
- Neisseria gonorrhoeae (strain NCCP11945): panD (B4RMD5)
- Neisseria meningitidis serogroup A / serotype 4A (strain DSM 15465 / Z2491): panD (Q9JU49)
- Neisseria meningitidis serogroup B (strain ATCC BAA-335 / MC58): panD (Q9JZ56)
- Neisseria meningitidis serogroup C / serotype 2a (strain ATCC 700532 / DSM 15464 / FAM18): panD (A1KUB3)
- Nitrosococcus oceani (strain ATCC 19707 / BCRC 17464 / JCM 30415 / NCIMB 11848 / C-107): panD (Q3JCP7)
- Nocardia farcinica (strain IFM 10152): panD (Q5Z2U2)
- Nocardioides sp. (strain ATCC BAA-499 / JS614): panD (A1SDW8)
- Nostoc punctiforme (strain ATCC 29133 / PCC 73102): panD (B2J9T1)
- Nostoc sp. (strain PCC 7120 / SAG 25.82 / UTEX 2576): panD (Q8YR79)
- Oceanobacillus iheyensis (strain DSM 14371 / CIP 107618 / JCM 11309 / KCTC 3954 / HTE831): panD (Q8EQD8)
- Paenarthrobacter aurescens (strain TC1): panD1 (A1RDH3), panD2 (A1RAZ4)
- Parabacteroides distasonis (strain ATCC 8503 / DSM 20701 / CIP 104284 / JCM 5825 / NCTC 11152): panD (A6L8I7)
- Paraburkholderia phymatum (strain DSM 17167 / CIP 108236 / LMG 21445 / STM815) (Burkholderia phymatum): panD (B2JEQ8)
- Paraburkholderia phytofirmans (strain DSM 17436 / LMG 22146 / PsJN) (Burkholderia phytofirmans): panD (B2T171)
- Paraburkholderia xenovorans (strain LB400): panD (Q143J3)
- Parafrankia sp. (strain EAN1pec): panD (A8LCM7)
- Paramagnetospirillum magneticum (strain ATCC 700264 / AMB-1) (Magnetospirillum magneticum): panD (Q2VZZ9)
- Pectobacterium atrosepticum (strain SCRI 1043 / ATCC BAA-672) (Erwinia carotovora subsp. atroseptica): panD (Q6D1X4)
- Pectobacterium carotovorum subsp. carotovorum (strain PC1): panD (C6DC49)
- Pelobacter propionicus (strain DSM 2379 / NBRC 103807 / OttBd1): panD (A1AUV5)
- Pelodictyon phaeoclathratiforme (strain DSM 5477 / BU-1): panD (B4SCF6)
- Pelotomaculum thermopropionicum (strain DSM 13744 / JCM 10971 / SI): panD (A5D5T6)
- Persephonella marina (strain DSM 14350 / EX-H1): panD (C0QRI3)
- Phenylobacterium zucineum (strain HLK1): panD (B4RH30)
- Phocaeicola vulgatus (strain ATCC 8482 / DSM 1447 / JCM 5826 / CCUG 4940 / NBRC 14291 / NCTC 11154) (Bacteroides vulgatus): panD (A6L4C4)
- Photorhabdus laumondii subsp. laumondii (strain DSM 15139 / CIP 105565 / TT01) (Photorhabdus luminescens subsp. laumondii): panD (Q7N871)
- Polaromonas naphthalenivorans (strain CJ2): panD (A1VKS5)
- Polaromonas sp. (strain JS666 / ATCC BAA-500): panD1 (Q12F35), panD2 (Q12D75)
- Polynucleobacter asymbioticus (strain DSM 18221 / CIP 109841 / QLW-P1DMWA-1) (Polynucleobacter necessarius subsp. asymbioticus): panD (A4SWK6)
- Porphyromonas gingivalis (strain ATCC 33277 / DSM 20709 / CIP 103683 / JCM 12257 / NCTC 11834 / 2561): panD (B2RK28)
- Porphyromonas gingivalis (strain ATCC BAA-308 / W83): panD (Q7MVF1)
- Prosthecochloris aestuarii (strain DSM 271 / SK 413): panD (B4S4T8)
- Proteus mirabilis (strain HI4320): panD (B4EUD1)
- Pseudarthrobacter chlorophenolicus (strain ATCC 700700 / DSM 12829 / CIP 107037 / JCM 12360 / KCTC 9906 / NCIMB 13794 / A6) (Arthrobacter chlorophenolicus): panD (B8H729)
- Pseudomonas aeruginosa (strain ATCC 15692 / DSM 22644 / CIP 104116 / JCM 14847 / LMG 12228 / 1C / PRS 101 / PAO1): panD (Q9HV68)
- Pseudomonas aeruginosa (strain LESB58): panD (B7V1E3)
- Pseudomonas aeruginosa (strain UCBPP-PA14): panD (Q02FU1)
- Pseudomonas fluorescens: panD (Q848I5)
- Pseudomonas paraeruginosa (strain DSM 24068 / PA7) (Pseudomonas aeruginosa (strain PA7)): panD (A6VCI7)
- Pseudothermotoga lettingae (strain ATCC BAA-301 / DSM 14385 / NBRC 107922 / TMO) (Thermotoga lettingae): panD (A8F5K4)
- Psychrobacter arcticus (strain DSM 17307 / VKM B-2377 / 273-4): panD (Q4FVB6)
- Psychrobacter cryohalolentis (strain ATCC BAA-1226 / DSM 17306 / VKM B-2378 / K5): panD (Q1QED7)
- Psychrobacter sp. (strain PRwf-1): panD (A5WHA7)
- Psychromonas ingrahamii (strain DSM 17664 / CCUG 51855 / 37): panD (A1SSG7)
- Pyrobaculum islandicum (strain DSM 4184 / JCM 9189 / GEO3): panD (A1RUA9)
- Pyrococcus abyssi (strain GE5 / Orsay): mfnA (Q9UZD5)
- Pyrococcus furiosus (strain ATCC 43587 / DSM 3638 / JCM 8422 / Vc1): mfnA (Q8U1P6)
- Pyrococcus horikoshii (strain ATCC 700860 / DSM 12428 / JCM 9974 / NBRC 100139 / OT-3): mfnA (O58679)
- Ralstonia nicotianae (strain ATCC BAA-1114 / GMI1000) (Ralstonia solanacearum): panD (Q8XVU6)
- Ralstonia pickettii (strain 12J): panD (B2UC88)
- Rattus norvegicus (Rat): Csad (Q64611)
- Renibacterium salmoninarum (strain ATCC 33209 / DSM 20767 / JCM 11484 / NBRC 15589 / NCIMB 2235): panD (A9WT19)
- Rhodococcus erythropolis (strain PR4 / NBRC 100887): panD (C0ZPL4)
- Rhodococcus jostii (strain RHA1): panD (Q0S8D4)
- Rhodococcus opacus (strain B4): panD (C1BA76)
- Rhodopirellula baltica (strain DSM 10527 / NCIMB 13988 / SH1): panD (Q7UQU4)
- Rhodospirillum centenum (strain ATCC 51521 / SW): panD (B6IPF8)
- Rippkaea orientalis (strain PCC 8801 / RF-1) (Cyanothece sp. (strain PCC 8801)): panD (B7JX32)
- Ruminiclostridium cellulolyticum (strain ATCC 35319 / DSM 5812 / JCM 6584 / H10) (Clostridium cellulolyticum): panD (B8I2Z2)
- Ruthia magnifica subsp. Calyptogena magnifica: panD (A1AXA6)
- Saccharophagus degradans (strain 2-40 / ATCC 43961 / DSM 17024): panD (Q21LV5)
- Saccharopolyspora erythraea (strain ATCC 11635 / DSM 40517 / JCM 4748 / NBRC 13426 / NCIMB 8594 / NRRL 2338): panD (A4F6T1)
- Salinibacter ruber (strain DSM 13855 / M31): panD (Q2S2P5)
- Salinispora arenicola (strain CNS-205): panD (A8M8F2)
- Salinispora tropica (strain ATCC BAA-916 / DSM 44818 / JCM 13857 / NBRC 105044 / CNB-440): panD (A4XCQ3)
- Salmonella agona (strain SL483): panD (B5F831)
- Salmonella arizonae (strain ATCC BAA-731 / CDC346-86 / RSK2980): panD (A9MPM3)
- Salmonella choleraesuis (strain SC-B67): panD (Q57T75)
- Salmonella dublin (strain CT_02021853): panD (B5FIX6)
- Salmonella enteritidis PT4 (strain P125109): panD (B5R3E4)
- Salmonella gallinarum (strain 287/91 / NCTC 13346): panD (B5RHB9)
- Salmonella heidelberg (strain SL476): panD (B4TK03)
- Salmonella newport (strain SL254): panD (B4SUA6)
- Salmonella paratyphi A (strain AKU_12601): panD (B5BL63)
- Salmonella paratyphi A (strain ATCC 9150 / SARB42): panD (Q5PDB9)
- Salmonella paratyphi B (strain ATCC BAA-1250 / SPB7): panD (A9MZS9)
- Salmonella paratyphi C (strain RKS4594): panD (C0Q5P2)
- Salmonella schwarzengrund (strain CVM19633): panD (B4TXN2)
- Salmonella typhi: panD (P65663)
- Salmonella typhimurium (strain LT2 / SGSC1412 / ATCC 700720): panD (P65662)
- Serratia proteamaculans (strain 568): panD (A8GIZ8)
- Shigella boydii serotype 18 (strain CDC 3083-94 / BS512): panD (B2U2X8)
- Shigella boydii serotype 4 (strain Sb227): panD (Q326A6)
- Shigella dysenteriae serotype 1 (strain Sd197): panD (Q32K78)
- Shigella flexneri: panD (P0A793)
- Shigella flexneri serotype 5b (strain 8401): panD (Q0T870)
- Shigella sonnei (strain Ss046): panD (Q3Z5M9)
- Shouchella clausii (strain KSM-K16) (Alkalihalobacillus clausii): panD (Q5WGA5)
- Sodalis glossinidius (strain morsitans): panD (Q2NVR4)
- Sorangium cellulosum (strain So ce56) (Polyangium cellulosum (strain So ce56)): panD (A9EUF9)
- Staphylococcus aureus (strain COL): panD (Q5HCV5)
- Staphylococcus aureus (strain JH1): panD (A6U4X7)
- Staphylococcus aureus (strain JH9): panD (A5IW22)
- Staphylococcus aureus (strain MRSA252): panD (Q6GDK6)
- Staphylococcus aureus (strain MSSA476): panD (Q6G679)
- Staphylococcus aureus (strain MW2): panD (Q8NUN3)
- Staphylococcus aureus (strain Mu50 / ATCC 700699): panD (P65664)
- Staphylococcus aureus (strain N315): panD (P65665)
- Staphylococcus aureus (strain NCTC 8325 / PS 47): panD (Q2FV23)
- Staphylococcus aureus (strain Newman): panD (A6QK84)
- Staphylococcus aureus (strain USA300): panD (Q2FDR2)
- Staphylococcus aureus (strain bovine RF122 / ET3-1): panD (Q2YWG1)
- Staphylococcus carnosus (strain TM300): panD (B9DKF6)
- Staphylococcus epidermidis (strain ATCC 12228 / FDA PCI 1200): panD (Q8CMZ4)
- Staphylococcus epidermidis (strain ATCC 35984 / DSM 28319 / BCRC 17069 / CCUG 31568 / BM 3577 / RP62A): panD (Q5HL37)
- Staphylococcus haemolyticus (strain JCSC1435): panD (Q4LA33)
- Stenotrophomonas maltophilia (strain K279a): panD (B2FL70)
- Stenotrophomonas maltophilia (strain R551-3): panD (B4SRY6)
- Streptomyces avermitilis (strain ATCC 31267 / DSM 46492 / JCM 5070 / NBRC 14893 / NCIMB 12804 / NRRL 8165 / MA-4680): panD (Q826E8)
- Streptomyces coelicolor (strain ATCC BAA-471 / A3(2) / M145): panD (P58286)
- Streptomyces griseus subsp. griseus (strain JCM 4626 / CBS 651.72 / NBRC 13350 / KCC S-0626 / ISP 5235): panD (B1VSQ0)
- Stutzerimonas stutzeri (strain A1501) (Pseudomonas stutzeri): panD (A4VPM8)
- Sulfurihydrogenibium sp. (strain YO3AOP1): panD (B2V7Y0)
- Sulfurimonas denitrificans (strain ATCC 33889 / DSM 1251) (Thiomicrospira denitrificans (strain ATCC 33889 / DSM 1251)): panD (Q30TR6)
- Synechocystis sp. (strain ATCC 27184 / PCC 6803 / Kazusa): panD (Q55382)
- Syntrophobacter fumaroxidans (strain DSM 10017 / MPOB): panD (A0LF66)
- Syntrophomonas wolfei subsp. wolfei (strain DSM 2245B / Goettingen): panD (Q0B0P4)
- Syntrophotalea carbinolica (strain DSM 2380 / NBRC 103641 / GraBd1) (Pelobacter carbinolicus): panD (Q3A3I8)
- Syntrophus aciditrophicus (strain SB): panD (Q2LSQ4)
- Teredinibacter turnerae (strain ATCC 39867 / T7901): panD (C5BN52)
- Thermoanaerobacter pseudethanolicus (strain ATCC 33223 / 39E) (Clostridium thermohydrosulfuricum): panD (B0KC92)
- Thermoanaerobacter sp. (strain X514): panD (B0K363)
- Thermobifida fusca (strain YX): panD (Q47NS4)
- Thermococcus gammatolerans (strain DSM 15229 / JCM 11827 / EJ3): mfnA (C5A2X8)
- Thermococcus kodakarensis (strain ATCC BAA-918 / JCM 12380 / KOD1) (Pyrococcus kodakaraensis (strain KOD1)): mfnA (Q5JJ82)
- Thermosipho africanus (strain TCF52B): panD (B7IG50)
- Thermosipho melanesiensis (strain DSM 12029 / CIP 104789 / BI429): panD (A6LJQ5)
- Thermotoga maritima (strain ATCC 43589 / DSM 3109 / JCM 10099 / NBRC 100826 / MSB8): panD (Q9X037)
- Thermotoga petrophila (strain ATCC BAA-488 / DSM 13995 / JCM 10881 / RKU-1): panD (A5INN0)
- Thermotoga sp. (strain RQ2): panD (B1L8P0)
- Thermus thermophilus (strain ATCC 27634 / DSM 579 / HB8): panD (Q5SKN7)
- Thermus thermophilus (strain ATCC BAA-163 / DSM 7039 / HB27): panD (Q72L22)
- Thioalkalivibrio sulfidiphilus (strain HL-EbGR7): panD (B8GNA7)
- Thiobacillus denitrificans (strain ATCC 25259 / T1): panD (Q3SH81)
- Tolumonas auensis (strain DSM 9187 / NBRC 110442 / TA 4): panD (C4L931)
- Trichodesmium erythraeum (strain IMS101): panD (Q118E6)
- Trichormus variabilis (strain ATCC 29413 / PCC 7937) (Anabaena variabilis): panD (Q3M782)
- Vesicomyosocius okutanii subsp. Calyptogena okutanii (strain HA): panD (A5CW02)
- Wolinella succinogenes (strain ATCC 29543 / DSM 1740 / CCUG 13145 / JCM 31913 / LMG 7466 / NCTC 11488 / FDC 602W) (Vibrio succinogenes): panD (O34246)
- Xanthobacter versatilis: panD (A7IHU0)
- Xanthomonas campestris pv. campestris (strain 8004): panD (Q4UTV7)
- Xanthomonas campestris pv. campestris (strain ATCC 33913 / DSM 3586 / NCPPB 528 / LMG 568 / P 25): panD (Q8P9S8)
- Xanthomonas campestris pv. campestris (strain B100): panD (B0RTT9)
- Xanthomonas citri pv. citri (strain 306): panD (Q8PLK9)
- Xanthomonas euvesicatoria pv. vesicatoria (strain 85-10) (Xanthomonas campestris pv. vesicatoria): panD (Q3BUL4)
- Xanthomonas oryzae pv. oryzae (strain KACC10331 / KXO85): panD (Q5H0A6)
- Xanthomonas oryzae pv. oryzae (strain MAFF 311018): panD (Q2P379)
- Xenopus tropicalis (Western clawed frog) (Silurana tropicalis): gadl1 (Q28D99)
- Xylella fastidiosa (strain 9a5c): panD (Q9PGR7)
- Xylella fastidiosa (strain M12): panD (B0U1Q4)
- Xylella fastidiosa (strain Temecula1 / ATCC 700964): panD (Q87EV8)
- Yersinia enterocolitica serotype O:8 / biotype 1B (strain NCTC 13174 / 8081): panD (A1JJN6)
- Yersinia pestis: panD (Q8ZBK6)
- Yersinia pestis (strain Pestoides F): panD (A4TPV3)
- Yersinia pestis bv. Antiqua (strain Angola): panD (A9R1G4)
- Yersinia pestis bv. Antiqua (strain Antiqua): panD (Q1C3V6)
- Yersinia pestis bv. Antiqua (strain Nepal516): panD (Q1CLW2)
- Yersinia pseudotuberculosis serotype I (strain IP32953): panD (Q66EG5)
- Yersinia pseudotuberculosis serotype IB (strain PB1/+): panD (B2K532)
- Yersinia pseudotuberculosis serotype O:1b (strain IP 31758): panD (A7FM24)
- Yersinia pseudotuberculosis serotype O:3 (strain YPIII): panD (B1JK37)
